Malondialdehyde (part 14 of 14)
Rattus norvegicus, Comparative Toxicogenomics Database, MeSH D008315

- thymoquinone inhibits the reaction [[[bisphenol F co-treated with bisphenol S co-treated with bisphenol B] results in increased lipid oxidation] which results in increased abundance of Malondialdehyde], in Corpus Striatum (PMID 39577800)
- thymoquinone inhibits the reaction [[Cisplatin results in increased lipid oxidation] which results in increased abundance of Malondialdehyde], in Liver (PMID 33832332)
- thymoquinone inhibits the reaction [[cyhalothrin results in increased lipid oxidation] which results in increased abundance of Malondialdehyde], in Spleen (PMID 26645134)
- thymoquinone inhibits the reaction [NG-Nitroarginine Methyl Ester promotes the reaction [[[bisphenol F co-treated with bisphenol S co-treated with bisphenol B] results in increased lipid oxidation] which results in increased abundance of Malondialdehyde]], in Corpus Striatum (PMID 39577800)
- thymoquinone inhibits the reaction [[NG-Nitroarginine Methyl Ester results in increased lipid oxidation] which results in increased abundance of Malondialdehyde], in Corpus Striatum (PMID 39577800)
- thymoquinone inhibits the reaction [[nonylphenol affects lipid oxidation] which results in increased abundance of Malondialdehyde], in Brain (PMID 37466128)
- [thymoquinone results in decreased lipid oxidation] which results in decreased abundance of Malondialdehyde, in Spleen (PMID 26645134)
- tin protoporphyrin IX inhibits the reaction [cobaltiprotoporphyrin inhibits the reaction [[Dietary Fats results in increased lipid oxidation] which results in increased abundance of Malondialdehyde]], in Serum (PMID 25959017)
- [titanium dioxide results in increased lipid oxidation] which results in increased abundance of Malondialdehyde, in Brain (PMID 34874108)
- TLR5 gene mutant form inhibits the reaction [[Ammonium Chloride results in increased lipid oxidation] which results in increased abundance of Malondialdehyde], in Serum (PMID 30508503)
- TNF protein affects the reaction [[Fructose results in increased lipid oxidation] which results in increased abundance of Malondialdehyde], in Serum (PMID 33118400)
- [Tobacco Smoke Pollution results in increased lipid oxidation] which results in increased abundance of Malondialdehyde, in Lung (PMID 32812458, 34787501)
- Tretinoin inhibits the reaction [[Isoproterenol results in increased lipid oxidation] which results in increased abundance of Malondialdehyde], in Myocardium (PMID 32007421)
- [tributyltin results in increased lipid oxidation] which results in increased abundance of Malondialdehyde, in Serum (PMID 32783468)
- Triclosan promotes the reaction [[butylparaben results in increased lipid oxidation] which results in increased abundance of Malondialdehyde], in Testis (PMID 29350491)
- [Triclosan results in increased lipid oxidation] which results in increased abundance of Malondialdehyde, in Testis (PMID 29350491)
- Triiodothyronine inhibits the reaction [[[Cadmium Chloride results in increased abundance of Cadmium] which results in increased lipid oxidation] which results in increased abundance of Malondialdehyde], in Basal Nucleus of Meynert (PMID 36868496)
- [Trinitrobenzenesulfonic Acid results in increased lipid oxidation] which results in increased abundance of Malondialdehyde, in Colon (PMID 26165751)
- Ubiquinone inhibits the reaction [[Dexamethasone affects lipid oxidation] which results in increased abundance of Malondialdehyde], in Liver (PMID 35866224)
- undecan-2-one inhibits the reaction [[Particulate Matter results in increased lipid oxidation] which results in increased abundance of Malondialdehyde], in Myocytes, Cardiac, Cell Line (PMID 35285579)
- Uranyl Nitrate inhibits the reaction [[[Flavin Mononucleotide co-treated with Sodium Chloride co-treated with Edetic Acid co-treated with ammonium ferrous sulfate co-treated with NADP metabolite co-treated with Enzymes and Coenzymes] results in increased lipid oxidation] which results in increased abundance of Malondialdehyde] (PMID 106178)
- [Uric Acid results in increased lipid oxidation] which results in increased abundance of Malondialdehyde, in Serum (PMID 37555854)
- Ursodeoxycholic Acid inhibits the reaction [[1-Naphthylisothiocyanate results in increased lipid oxidation] which results in increased abundance of Malondialdehyde], in Serum (PMID 32198087)
- [Valproic Acid results in increased lipid oxidation] which results in increased abundance of Malondialdehyde, in Kidney (PMID 29968957)
- [Valproic Acid results in increased lipid oxidation] which results in increased abundance of Malondialdehyde, in Cerebral Cortex (PMID 37357844)
- [Valproic Acid results in increased lipid oxidation] which results in increased abundance of Malondialdehyde, in Cerebellum (PMID 37357844)
- [Valproic Acid results in increased lipid oxidation] which results in increased abundance of Malondialdehyde, in Hippocampus (PMID 37357844)
- [Valproic Acid results in increased lipid oxidation] which results in increased abundance of Malondialdehyde, in Lens, Crystalline (PMID 25504687)
- [Valproic Acid results in increased lipid oxidation] which results in increased abundance of Malondialdehyde, in Intestine, Small (PMID 25304967)
- [Vanadates results in increased lipid oxidation] which results in increased abundance of Malondialdehyde, in Testis (PMID 34431458)
- [Vancomycin results in increased lipid oxidation] which results in increased abundance of Malondialdehyde, in Testis (PMID 39059777)
- vanillin inhibits the reaction [[[Fructose co-treated with Streptozocin] results in increased lipid oxidation] which results in increased abundance of Malondialdehyde], in Testis (PMID 33823243)
- [[Vehicle Emissions results in increased abundance of Particulate Matter] which results in increased lipid oxidation] which results in increased abundance of Malondialdehyde, in Kidney Cortex (PMID 34751495)
- Verapamil inhibits the reaction [[Diethylhexyl Phthalate results in increased lipid oxidation] which results in increased abundance of Malondialdehyde], in Hepatocytes, Cell Line (PMID 35460826)
- Vildagliptin inhibits the reaction [[Dietary Fats results in increased lipid oxidation] which results in increased abundance of Malondialdehyde], in Kidney (PMID 34081941)
- [Vincristine results in increased lipid oxidation] which results in increased abundance of Malondialdehyde, in Sciatic Nerve (PMID 26102012)
- [Vincristine results in increased lipid oxidation] which results in increased abundance of Malondialdehyde, in Liver (PMID 36808657)
- vinpocetine inhibits the reaction [[Rotenone results in increased lipid oxidation] which results in increased abundance of Malondialdehyde], in Prefrontal Cortex (PMID 36965781)
- vinpocetine inhibits the reaction [[Rotenone results in increased lipid oxidation] which results in increased abundance of Malondialdehyde], in Cerebellum (PMID 36965781)
- vinpocetine inhibits the reaction [[Rotenone results in increased lipid oxidation] which results in increased abundance of Malondialdehyde], in Corpus Striatum (PMID 36965781)
- Vitamin E inhibits the reaction [[Acrylamide results in increased lipid oxidation] which results in increased abundance of Malondialdehyde], in Cerebral Cortex (PMID 38043637)
- [Vitamin K 3 results in increased lipid oxidation] which results in increased abundance of Malondialdehyde, in Testis (PMID 30536483)
- Vitamin U inhibits the reaction [[Valproic Acid results in increased lipid oxidation] which results in increased abundance of Malondialdehyde], in Lens, Crystalline (PMID 25504687)
- WDR48 protein affects the reaction [[Sevoflurane affects lipid oxidation] which results in increased abundance of Malondialdehyde], in Hippocampus (PMID 36047109)
- wuji wan formula inhibits the reaction [[Ethanol results in increased lipid oxidation] which results in increased abundance of Malondialdehyde], in Stomach (PMID 38341112)
- Zinc inhibits the reaction [[[Lead co-treated with Cadmium co-treated with Mercury co-treated with Arsenic] results in increased lipid oxidation] which results in increased abundance of Malondialdehyde], in Liver (PMID 37676925)
- Zinc Oxide promotes the reaction [[lead acetate results in increased lipid oxidation] which results in increased abundance of Malondialdehyde], in Thyroid Gland (PMID 34553816)
- [Zinc Oxide results in increased lipid oxidation] which results in increased abundance of Malondialdehyde, in Thyroid Gland (PMID 34553816)
- zinc protoporphyrin affects the reaction [BACH1 protein affects the reaction [[Doxorubicin results in increased lipid oxidation] which results in increased abundance of Malondialdehyde]], in Myocytes, Cardiac, Cell Line, Transformed (PMID 38573338)
- zinc protoporphyrin inhibits the reaction [[Cadmium results in increased lipid oxidation] which results in increased abundance of Malondialdehyde], in Kidney, Cell Line, Transformed (PMID 39025289)
- zinc protoporphyrin inhibits the reaction [Hemin inhibits the reaction [[Lipopolysaccharides results in increased lipid oxidation] which results in increased abundance of Malondialdehyde]], in Lung (PMID 27830717)
- zinc protoporphyrin inhibits the reaction [Tadalafil inhibits the reaction [[Cisplatin results in increased lipid oxidation] which results in increased abundance of Malondialdehyde]], in Testis (PMID 32621855)
- zinc protoporphyrin promotes the reaction [[Lipopolysaccharides results in increased lipid oxidation] which results in increased abundance of Malondialdehyde], in Lung (PMID 27830717)
- zinc protoporphyrin promotes the reaction [[Lipopolysaccharides results in increased lipid oxidation] which results in increased abundance of Malondialdehyde], in Macrophages, Alveolar, Cell Line (PMID 27830717)
- zinc protoporphyrin promotes the reaction [[[[[Oxygen deficiency co-treated with Blood Glucose deficiency] co-treated with [Oxygen co-treated with Blood Glucose]] co-treated with Ethanol] results in increased lipid oxidation] which results in increased abundance of Malondialdehyde], in Liver (PMID 26747958)
- Zinc Sulfate inhibits the reaction [[Aluminum Chloride results in increased lipid oxidation] which results in increased abundance of Malondialdehyde], in Liver (PMID 35526705)
- Zinc Sulfate inhibits the reaction [[Aluminum Chloride results in increased lipid oxidation] which results in increased abundance of Malondialdehyde], in Kidney (PMID 35526705)
- Zinc Sulfate inhibits the reaction [[Aluminum Chloride results in increased lipid oxidation] which results in increased abundance of Malondialdehyde], in Brain (PMID 35526705)
- Zinc Sulfate promotes the reaction [Melatonin inhibits the reaction [[Aluminum Chloride results in increased lipid oxidation] which results in increased abundance of Malondialdehyde]], in Liver (PMID 35526705)
- Zinc Sulfate promotes the reaction [Melatonin inhibits the reaction [[Aluminum Chloride results in increased lipid oxidation] which results in increased abundance of Malondialdehyde]], in Kidney (PMID 35526705)
- Zinc Sulfate promotes the reaction [Melatonin inhibits the reaction [[Aluminum Chloride results in increased lipid oxidation] which results in increased abundance of Malondialdehyde]], in Brain (PMID 35526705)
- zingerone inhibits the reaction [[1,2-Dimethylhydrazine results in increased lipid oxidation] which results in increased abundance of Malondialdehyde], in Colon (PMID 30720227)
- zingerone inhibits the reaction [[[sodium arsenite results in increased abundance of Arsenic] which results in increased lipid oxidation] which results in increased abundance of Malondialdehyde], in Kidney (PMID 36822304)
- [[9,10-Dimethyl-1,2-benzanthracene co-treated with Tartrazine] results in increased membrane lipid catabolic process] which results in increased abundance of Malondialdehyde, in Mammary Glands, Animal (PMID 34972512)
- [Acrylamide affects membrane lipid catabolic process] which results in increased abundance of Malondialdehyde, in PC12 Cells (PMID 27920337)
- allicin inhibits the reaction [[Cyclosporine affects membrane lipid catabolic process] which results in increased abundance of Malondialdehyde], in Kidney (PMID 27596067)
- [Artemether, Lumefantrine Drug Combination results in increased membrane lipid catabolic process] which results in increased abundance of Malondialdehyde, in Uterus (PMID 26811345)
- [Artemether results in increased membrane lipid catabolic process] which results in increased abundance of Malondialdehyde, in Uterus (PMID 26811345)
- Ascorbic Acid inhibits the reaction [[barium chloride results in increased membrane lipid catabolic process] which results in increased abundance of Malondialdehyde], in Heart (PMID 27941167)
- Ascorbic Acid inhibits the reaction [[Fluorouracil results in increased membrane lipid catabolic process] which results in increased abundance of Malondialdehyde], in Liver (PMID 26921358)
- [[azo rubin S co-treated with 6-hydroxy-5-((p- sulfophenyl)azo)-2-naphthalenesulfonic acid disodium salt] affects membrane lipid catabolic process] which results in increased abundance of Malondialdehyde, in Liver (PMID 34555984)
- [barium chloride results in increased membrane lipid catabolic process] which results in increased abundance of Malondialdehyde, in Heart (PMID 27941167)
- benidipine inhibits the reaction [[Isoproterenol results in increased membrane lipid catabolic process] which results in increased abundance of Malondialdehyde], in Heart (PMID 25269373)
- [Benzo(a)pyrene results in increased membrane lipid catabolic process] which results in increased abundance of Malondialdehyde, in Lung (PMID 27206700)
- beta-amyrin inhibits the reaction [[Dimethylnitrosamine results in increased membrane lipid catabolic process] which results in increased abundance of Malondialdehyde], in Liver (PMID 27009110)
- [Carbon Tetrachloride results in increased membrane lipid catabolic process] which results in increased abundance of Malondialdehyde, in Liver (PMID 27758841)
- Cod Liver Oil inhibits the reaction [[Tartrazine affects membrane lipid catabolic process] which results in increased abundance of Malondialdehyde], in Brain (PMID 26190785)
- crocin inhibits the reaction [[Cyclophosphamide affects membrane lipid catabolic process] which results in increased abundance of Malondialdehyde], in Liver (PMID 23488790)
- crocin inhibits the reaction [[Cyclophosphamide affects membrane lipid catabolic process] which results in increased abundance of Malondialdehyde], in Kidney (PMID 23488790)
- crocin inhibits the reaction [[Cyclophosphamide affects membrane lipid catabolic process] which results in increased abundance of Malondialdehyde], in Spleen (PMID 23488790)
- Curcumin inhibits the reaction [[[Mercuric Chloride results in increased abundance of Mercury] which affects membrane lipid catabolic process] which results in increased abundance of Malondialdehyde], in Liver (PMID 27837179)
- [Cyclophosphamide affects membrane lipid catabolic process] which results in increased abundance of Malondialdehyde, in Liver (PMID 23488790)
- [Cyclophosphamide affects membrane lipid catabolic process] which results in increased abundance of Malondialdehyde, in Kidney (PMID 23488790)
- [Cyclophosphamide affects membrane lipid catabolic process] which results in increased abundance of Malondialdehyde, in Spleen (PMID 23488790)
- [Cyclophosphamide results in increased membrane lipid catabolic process] which results in increased abundance of Malondialdehyde, in Brain (PMID 37419146)
- [Cyclosporine affects membrane lipid catabolic process] which results in increased abundance of Malondialdehyde, in Kidney (PMID 27596067)
- [Dimethylnitrosamine results in increased membrane lipid catabolic process] which results in increased abundance of Malondialdehyde, in Liver (PMID 27009110)
- Dizocilpine Maleate inhibits the reaction [[Glutamic Acid results in increased membrane lipid catabolic process] which results in increased abundance of Malondialdehyde], in Cerebral Cortex, Cells, Cultured (PMID 18490855)
- epigallocatechin gallate inhibits the reaction [[Acrylamide affects membrane lipid catabolic process] which results in increased abundance of Malondialdehyde], in PC12 Cells (PMID 27920337)
- [Fluorouracil results in increased membrane lipid catabolic process] which results in increased abundance of Malondialdehyde, in Liver (PMID 26921358)
- [Freund's Adjuvant results in increased membrane lipid catabolic process] which results in increased abundance of Malondialdehyde, in Foot (PMID 39182545)
- [Freund's Adjuvant results in increased membrane lipid catabolic process] which results in increased abundance of Malondialdehyde, in Serum (PMID 39182545)
- [Glutamic Acid results in increased membrane lipid catabolic process] which results in increased abundance of Malondialdehyde, in Cerebral Cortex, Cells, Cultured (PMID 18490855)
- [Glyphosate results in increased membrane lipid catabolic process] which results in increased abundance of Malondialdehyde, in Liver (PMID 25403740)
- Indomethacin inhibits the reaction [[Freund's Adjuvant results in increased membrane lipid catabolic process] which results in increased abundance of Malondialdehyde], in Foot (PMID 39182545)
- Indomethacin inhibits the reaction [[Freund's Adjuvant results in increased membrane lipid catabolic process] which results in increased abundance of Malondialdehyde], in Serum (PMID 39182545)
- [Isoproterenol results in increased membrane lipid catabolic process] which results in increased abundance of Malondialdehyde, in Heart (PMID 25269373)
- [Lumefantrine results in increased membrane lipid catabolic process] which results in increased abundance of Malondialdehyde, in Uterus (PMID 26811345)
- [[Mercuric Chloride results in increased abundance of Mercury] which affects membrane lipid catabolic process] which results in increased abundance of Malondialdehyde, in Liver (PMID 27837179)
- naringenin inhibits the reaction [[Benzo(a)pyrene results in increased membrane lipid catabolic process] which results in increased abundance of Malondialdehyde], in Lung (PMID 27206700)
- NG-Nitroarginine Methyl Ester promotes the reaction [[Carbon Tetrachloride results in increased membrane lipid catabolic process] which results in increased abundance of Malondialdehyde], in Liver (PMID 27758841)
- Nitroglycerin inhibits the reaction [[Carbon Tetrachloride results in increased membrane lipid catabolic process] which results in increased abundance of Malondialdehyde], in Liver (PMID 27758841)
- nuciferine inhibits the reaction [[Freund's Adjuvant results in increased membrane lipid catabolic process] which results in increased abundance of Malondialdehyde], in Foot (PMID 39182545)
- nuciferine inhibits the reaction [[Freund's Adjuvant results in increased membrane lipid catabolic process] which results in increased abundance of Malondialdehyde], in Serum (PMID 39182545)
- [Paclitaxel results in increased membrane lipid catabolic process] which results in increased abundance of Malondialdehyde, in Liver (PMID 27496854)
- [penconazole results in increased membrane lipid catabolic process] which results in increased abundance of Malondialdehyde, in Cerebrum (PMID 27738198)
- [penconazole results in increased membrane lipid catabolic process] which results in increased abundance of Malondialdehyde, in Cerebellum (PMID 27738198)
- Quercetin inhibits the reaction [[Cyclophosphamide results in increased membrane lipid catabolic process] which results in increased abundance of Malondialdehyde], in Brain (PMID 37419146)
- royal jelly inhibits the reaction [[Paclitaxel results in increased membrane lipid catabolic process] which results in increased abundance of Malondialdehyde], in Liver (PMID 27496854)
- royal jelly inhibits the reaction [[Tartrazine affects membrane lipid catabolic process] which results in increased abundance of Malondialdehyde], in Brain (PMID 26190785)
- schizandrin inhibits the reaction [[Glutamic Acid results in increased membrane lipid catabolic process] which results in increased abundance of Malondialdehyde], in Cerebral Cortex, Cells, Cultured (PMID 18490855)
- Silymarin inhibits the reaction [[Cyclophosphamide affects membrane lipid catabolic process] which results in increased abundance of Malondialdehyde], in Liver (PMID 23488790)
- Silymarin inhibits the reaction [[Cyclophosphamide affects membrane lipid catabolic process] which results in increased abundance of Malondialdehyde], in Kidney (PMID 23488790)
- Silymarin inhibits the reaction [[Cyclophosphamide affects membrane lipid catabolic process] which results in increased abundance of Malondialdehyde], in Spleen (PMID 23488790)
- [Sodium Selenite results in increased abundance of Selenium] inhibits the reaction [[barium chloride results in increased membrane lipid catabolic process] which results in increased abundance of Malondialdehyde], in Heart (PMID 27941167)
- [[Sodium Selenite results in increased abundance of Selenium] which co-treated with Ascorbic Acid] inhibits the reaction [[barium chloride results in increased membrane lipid catabolic process] which results in increased abundance of Malondialdehyde], in Heart (PMID 27941167)
- [Streptozocin results in increased membrane lipid catabolic process] which results in increased abundance of Malondialdehyde, in Liver (PMID 27609014)
- [Tartrazine affects membrane lipid catabolic process] which results in increased abundance of Malondialdehyde, in Brain (PMID 26190785)
- Zinc inhibits the reaction [[Streptozocin results in increased membrane lipid catabolic process] which results in increased abundance of Malondialdehyde], in Liver (PMID 27609014)
- [Diethylhexyl Phthalate results in increased positive regulation of reactive oxygen species biosynthetic process] which results in increased abundance of Malondialdehyde, in Ovary (PMID 39265699)
- formononetin inhibits the reaction [[Glucose results in increased positive regulation of reactive oxygen species biosynthetic process] which results in increased abundance of Malondialdehyde], in Schwann Cells (PMID 37944786)
- [Glucose results in increased positive regulation of reactive oxygen species biosynthetic process] which results in increased abundance of Malondialdehyde, in Schwann Cells (PMID 37944786)
- Thioctic Acid inhibits the reaction [[Glucose results in increased positive regulation of reactive oxygen species biosynthetic process] which results in increased abundance of Malondialdehyde], in Schwann Cells (PMID 37944786)
- Malondialdehyde affects protein catabolic process, in Liver, Epithelial Cells, Cell Line (PMID 7836468)
- farrerol inhibits the reaction [[Glucose results in increased reactive oxygen species biosynthetic process] which results in increased abundance of Malondialdehyde], in Mesangial Cells, Cells, Cultured, Intracellular Space (PMID 31838053)
- [Glucose results in increased reactive oxygen species biosynthetic process] which results in increased abundance of Malondialdehyde, in Mesangial Cells, Cells, Cultured, Intracellular Space (PMID 31838053)
- [Isoflurane affects reactive oxygen species metabolic process] which results in increased abundance of Malondialdehyde, in Hippocampus (PMID 35164634)
- MEG3 mRNA affects the reaction [[Isoflurane affects reactive oxygen species metabolic process] which results in increased abundance of Malondialdehyde], in Hippocampus (PMID 35164634)
- MIR7-1 mRNA affects the reaction [MEG3 mRNA affects the reaction [[Isoflurane affects reactive oxygen species metabolic process] which results in increased abundance of Malondialdehyde]], in Hippocampus (PMID 35164634)
- [Paraquat affects reactive oxygen species metabolic process] which results in increased abundance of Malondialdehyde, in Lung (PMID 30025709)
- procyanidin B2 inhibits the reaction [[Paraquat affects reactive oxygen species metabolic process] which results in increased abundance of Malondialdehyde], in Lung (PMID 30025709)
- [3-nitropropionic acid affects response to oxidative stress] which results in increased abundance of Malondialdehyde, in Corpus Striatum (PMID 38513929)
- [azo rubin S results in increased response to oxidative stress] which affects the abundance of Malondialdehyde, in Liver, Kidney (PMID 20678534)
- [Buthionine Sulfoximine results in increased response to oxidative stress] which results in increased abundance of Malondialdehyde, in Kidney (PMID 23876469)
- [[Dietary Sucrose co-treated with lard] affects response to oxidative stress] which results in increased abundance of Malondialdehyde, in Liver (PMID 32581811)
- [[Erythrosine co-treated with Tartrazine] affects response to oxidative stress] which results in increased abundance of Malondialdehyde, in Prefrontal Cortex (PMID 33748463)
- [[Erythrosine co-treated with Tartrazine] affects response to oxidative stress] which results in increased abundance of Malondialdehyde, in Hippocampus (PMID 33748463)
- methyllycaconitine inhibits the reaction [Tropisetron inhibits the reaction [[3-nitropropionic acid affects response to oxidative stress] which results in increased abundance of Malondialdehyde]], in Corpus Striatum (PMID 38513929)
- nanocurcumin inhibits the reaction [[Tartrazine results in increased response to oxidative stress] which results in increased abundance of Malondialdehyde], in Blood (PMID 33316931)
- [nuciferine affects response to oxidative stress] which affects the abundance of Malondialdehyde, in Brain (PMID 35894702)
- nuciferine inhibits the reaction [[[Dietary Sucrose co-treated with lard] affects response to oxidative stress] which results in increased abundance of Malondialdehyde], in Liver (PMID 32581811)
- Ramalin inhibits the reaction [[Dimethylnitrosamine affects response to oxidative stress] which results in increased abundance of Malondialdehyde], in Liver (PMID 30172374)
- sulforaphane inhibits the reaction [[Buthionine Sulfoximine results in increased response to oxidative stress] which results in increased abundance of Malondialdehyde], in Kidney (PMID 23876469)
- [Sulfur Dioxide affects response to oxidative stress] which results in increased abundance of Malondialdehyde, in Lung (PMID 35533050)
- [Tartrazine results in increased response to oxidative stress] which affects the abundance of Malondialdehyde, in Liver, Kidney (PMID 20678534)
- [Tartrazine results in increased response to oxidative stress] which results in increased abundance of Malondialdehyde, in Blood (PMID 33316931)
- Tropisetron inhibits the reaction [[3-nitropropionic acid affects response to oxidative stress] which results in increased abundance of Malondialdehyde], in Corpus Striatum (PMID 38513929)
- [meranzin hydrate affects swimming behavior] which affects the abundance of Malondialdehyde (PMID 31614129)
